SLC22A3 (Homo sapiens): relations recorded in Comparative Toxicogenomics Database
This database curates links between chemicals and genes. Its gene-to-gene pairs are inferred by rule, often only because both genes are linked to the same chemical, so the cited papers may not show a direct effect.

SLC22A3 catalyses a step that follows the step catalysed by ABL1 [PMID 16849647, 20562519, 20858707]; BCR [PMID 16849647, 20562519, 20858707]; CAT [PMID 11435997, 20858707]; HRH2 [PMID 20562519, 20858707]; HTR1D [PMID 17203304, 20858707]; ITGB3 [PMID 16724005, 17203304, 20858707]; MAOA [PMID 18405062, 20858707]; NPPB [PMID 16333235, 20339970, 20858707]; PARP1 [PMID 20858707, 21990073]; SLC31A1 [PMID 21905038, 25594011]; SLC6A4 [PMID 17203304, 20858707]; TPH1 [PMID 17203304, 18405062, 20858707]; VDR [PMID 20858707, 27450565].
SLC22A3 catalyses a step that precedes the step catalysed by COMT [PMID 1847521, 9830022, 10064789, 11160877, 12883891, 20858707]; DCK [PMID 17530837, 19141712]; MAOA [PMID 8920635, 9653080, 9830022, 12883891, 15035803, 20858707 and 1 more]; MAOB [PMID 8920635, 9653080, 9830022, 12883891, 15035803, 20858707 and 2 more]; SCT [PMID 9830022, 16168596, 20858707]; SULT1A1 [PMID 9830022, 10623578, 20858707]; SULT1A3 [PMID 9830022, 10623578, 11181495, 14570759, 19646966, 20858707].
SLC22A3 changes the state of ADRA1A [PMID 8183249, 15672411, 20030735, 20858707]; ADRA1B [PMID 20030735, 20858707]; ADRA1D [PMID 8183249, 20030735, 20858707]; ADRA2A [PMID 20030735, 20858707]; ADRA2B [PMID 20030735, 20858707]; ADRA2C [PMID 20030735, 20858707]; ADRB1 [PMID 8096834, 14730417, 17920670, 20858707]; ADRB2 [PMID 10516654, 12621035, 12920204, 14730417, 16474418, 16908771 and 4 more]; ADRB3 [PMID 1682311, 7815362, 14730417, 17920670, 20858707]; ALB [PMID 10966924, 12044178, 15353599, 15814459, 16336266, 19141712]; BID [PMID 9830022, 10966924, 12110607, 12411423, 15531508, 15536434 and 7 more]; CA2 [PMID 17826101, 28597291]; CA3 [PMID 17826101, 28597291]; CASP1 [PMID 9830022, 10966924, 12110607, 12411423, 16141367, 20562519 and 4 more]; CASP12 [PMID 9830022, 10966924, 12110607, 12411423, 16141367, 20562519 and 3 more]; CASP3 [PMID 9830022, 10966924, 12110607, 12411423, 15198987, 16141367 and 35 more]; CASP7 [PMID 21697722, 21906609, 23562376]; CCL11 [PMID 15531761, 17920670]; CCL5 [PMID 15679717, 17920670]; CD59 [PMID 17045307, 19357179]; CFTR [PMID 12621035, 17920670]; CHRM1 [PMID 16263091, 16439611]; CHRM2 [PMID 15140916, 16263091, 17613726]; CHRM3 [PMID 15140916, 16263091, 17613726]; CHRM4 [PMID 16263091, 16709648].
SLC22A3 changes the state of CHRNA4 [PMID 15733544, 16263091]; CHRNB2 [PMID 15733544, 16263091]; CSF2 [PMID 9344832, 15679717, 17920670]; CXCL8 [PMID 15679717, 16385087, 17920670, 21697722, 23562376]; DRD1 [PMID 9830022, 12887611, 15985612, 20858707]; DRD2 [PMID 2891082, 2901473, 9087973, 9830022, 19439595, 20361897 and 2 more]; DRD3 [PMID 9830022, 20858707, 30102254, 31323226]; DRD4 [PMID 9830022, 20858707, 30102254, 31323226]; EDN1 [PMID 19141712, 23640862]; ESR1 [PMID 21697722, 22132214, 23562376, 33049310]; FN1 [PMID 17920670, 18076728]; GADD45A [PMID 9830022, 10966924, 12110607, 12411423, 16141367, 20562519 and 4 more]; GCLC [PMID 9830022, 20858707, 23377617]; GLRA1 [PMID 15081878, 16263091]; GYPA [PMID 17358027, 19141712]; HMGB1 [PMID 21697722, 23562376, 25412314]; HTR3A [PMID 9830022, 17360702, 20858707]; HTR3B [PMID 9830022, 17360702, 20858707]; IL1B [PMID 9830022, 10966924, 12110607, 12411423, 16141367, 20562519 and 12 more]; IL6 [PMID 9830022, 10966924, 12110607, 12411423, 16141367, 16385087 and 9 more]; INS [PMID 9830022, 15531508, 18645345, 20858707, 21697722, 23562376]; JUN [PMID 9830022, 10966924, 12110607, 12411423, 16141367, 20562519 and 4 more]; KCNA1 [PMID 9830022, 10966924, 21256917, 25792741]; KCNH1 [PMID 17982510, 28597291]; KCNMA1 [PMID 9830022, 10966924, 21256917, 21413024].
SLC22A3 changes the state of KCNMB1 [PMID 9830022, 10966924, 21256917, 21413024]; LTF [PMID 11112886, 16263091]; MAP3K1 [PMID 9830022, 10737593, 10966924, 12110607, 12411423, 16141367 and 4 more]; MAPT [PMID 9830022, 10966924, 12110607, 12411423, 16141367, 16180106 and 5 more]; MMP2 [PMID 20590612, 21697722, 23562376]; MT-ND1 [PMID 9452319, 9830022, 10966924, 12110607, 12411423, 16141367 and 4 more]; NHERF1 [PMID 12621035, 17920670]; NR1I2 [PMID 21697722, 23562376, 33049310]; NR3C1 [PMID 15531761, 17920670]; PARP1 [PMID 9830022, 10966924, 12110607, 12411423, 15198987, 16141367 and 18 more]; POU5F1 [PMID 21697722, 22132214, 23562376]; PPARG [PMID 15531761, 17920670]; PRL [PMID 956353, 2948424, 3137082, 3891423, 4001434, 7243090 and 5 more]; PTK2 [PMID 9830022, 10728402, 10966924, 11181820, 12110607, 12111836 and 54 more]; RAF1 [PMID 9830022, 10737593, 10966924, 12110607, 12411423, 16141367 and 4 more]; RELA [PMID 15531761, 17920670]; RIPK1 [PMID 21697722, 23562376, 25412314]; RIPK3 [PMID 21697722, 23562376, 25412314]; SLC18A2 [PMID 7912402, 9830022, 20858707]; SLC6A3 [PMID 9830022, 10966924, 12110607, 12411423, 16141367, 17250655 and 4 more]; SNCA [PMID 9830022, 10966924, 12110607, 12411423, 16141367, 19287320 and 5 more]; SOD1 [PMID 9830022, 10966924, 20858707, 23612299]; SQSTM1 [PMID 9830022, 10966924, 12110607, 12411423, 16141367, 20562519 and 4 more]; SREBF2 [PMID 21697722, 23562376, 29499335]; TNF [PMID 9830022, 10966924, 12110607, 12411423, 16141367, 18700057 and 13 more].
SLC22A3 changes the state of TP53 [PMID 19357179, 35435491].
SLC22A3 has its expression controlled by KDM1A [PMID 29581250]; TGFB1 [PMID 30165855].
SLC22A3 is affected by 1,1'-diethyl-2,2'-cyanine [PMID 12110607, 20858707]; 17beta-estradiol [PMID 12110607, 12181285, 20106945, 30165855, 36828454]; 2,3,7,8-tetrachlorodibenzodioxine [PMID 20106945, 21632981, 22298810, 26159488, 26377647]; 3,4,8-Trimethyl-1H,2H,3H-imidazo[4,5-F]quinoxalin-2-imine [PMID 30189235]; 3-[2-(ethylamino)-1-hydroxyethyl]phenol [PMID 16263091]; 4,4'-sulfonyldiphenol [PMID 31601247]; 5-aza-2'-deoxycytidine [PMID 23300844]; Atropine [PMID 16263091]; CGP 52608 [PMID 28238834]; Clonidine [PMID 10966924, 16263091]; Glu-P-1 [PMID 30189235]; Glu-P-2 [PMID 30189235]; Immepip [PMID 12411423]; MeIQ [PMID 30189235]; MeIQx [PMID 30189235]; N-methyl-4-phenylpyridinium [PMID 10966924, 19357179]; PhIP [PMID 30189235]; Phenoxybenzamine [PMID 12110607]; Ranitidine [PMID 16141367, 16263091]; Thioperamide [PMID 12411423]; Verapamil [PMID 21641380, 21697722]; aflatoxin B1 [PMID 20106945, 21632981, 21641981, 22100608]; aldehyde [PMID 25014914]; atorvastatin [PMID 21641380]; benzo[a]pyrene [PMID 16269432, 17690111, 20106945, 21632981, 21839799, 22316170 and 4 more].
SLC22A3 is affected by benzo[b]fluoranthene [PMID 17690111]; beta-carboline [PMID 30189235]; bisphenol A [PMID 18180321, 31601247, 32156529, 36828454]; budesonide [PMID 17920670]; butanal [PMID 26079696]; cadmium atom [PMID 35301059]; carvedilol [PMID 21641380, 21697722]; cimetidine [PMID 19357179, 21697722]; cisplatin [PMID 21905038, 23300844, 27392435]; clobenpropit [PMID 12411423]; cobalt dichloride [PMID 19376846]; copper(II) sulfate [PMID 19549813]; corticosterone [PMID 12110607, 12181285, 12411423, 17920670, 19053318, 20858707 and 2 more]; cyclosporin A [PMID 20106945, 25562108, 27989131]; desipramine [PMID 10966924]; digoxin [PMID 21641380]; diphenhydramine [PMID 16263091]; doxorubicin [PMID 29803840]; endosulfan [PMID 26159488]; enzalutamide [PMID 29581250]; famotidine [PMID 16141367]; flecainide [PMID 21641380]; fluticasone [PMID 17920670]; fonofos [PMID 22847954]; formaldehyde [PMID 23649840].
SLC22A3 is affected by fulvestrant [PMID 31601247]; guanidine [PMID 10966924]; histamine [PMID 12411423]; hydrogen peroxide [PMID 23410634]; imipramine [PMID 10966924, 21697722]; ipratropium [PMID 21641380]; lead diacetate [PMID 22839698]; lidocaine [PMID 21641380]; menadione [PMID 23410634]; metformin [PMID 16141367]; mifepristone [PMID 17584828]; molsidomine [PMID 21641380]; nifedipine [PMID 21641380]; papaverine [PMID 12411423]; paracetamol [PMID 22230336]; parathion [PMID 22847954]; pentanal [PMID 26079696]; phenobarbital [PMID 19159669, 23091169]; phentolamine [PMID 12411423]; prazosin [PMID 12110607]; procainamide [PMID 10966924]; progesterone [PMID 12110607]; propafenone [PMID 21641380]; propanal [PMID 26079696]; propranolol [PMID 21641380].
SLC22A3 is affected by quercetin [PMID 21632981]; quinidine [PMID 16141367]; quinine [PMID 16263091, 19357179]; quinolin-8-ol [PMID 21632981]; silicon dioxide [PMID 23806026, 25895662]; sodium arsenite [PMID 29361514, 34032870, 36209798, 37682722]; sodium dodecyl sulfate [PMID 31734321]; spironolactone [PMID 21641380]; terbufos [PMID 22847954]; tert-butyl hydroperoxide [PMID 23410634]; tetraethylammonium [PMID 9830022, 10966924, 16141367, 19357179]; triclosan [PMID 30510588]; trimazosin [PMID 12411423]; valproic acid [PMID 17292431, 25979313]; zearalenone [PMID 36828454]; zinc protoporphyrin [PMID 22839698].
SLC22A3 is in a complex with RORA.